Organism: Bacillus cereus (strain ATCC 10987 / NRS 248)

Sub-pathway: D-ribose 5-phosphate from D-ribulose 5-phosphate (non-oxidative stage)
Step 1 of 1: Ribose-5-phosphate isomerase A, gene rpiA (BCE_2822), UniProt Q736S8, EC 5.3.1.6
  aldehydo-D-ribose 5-phosphate = D-ribulose 5-phosphate [RHEA:14657]
  Function: Catalyzes the reversible conversion of ribose-5-phosphate to ribulose 5-phosphate.
  Evidence for the pathway: by sequence model

Sub-pathway: D-glyceraldehyde 3-phosphate and beta-D-fructose 6-phosphate from D-ribose 5-phosphate and D-xylulose 5-phosphate (non-oxidative stage)
Step 2 of 3: Transaldolase, gene tal (BCE_0738), UniProt Q73DH4, EC 2.2.1.2
  D-sedoheptulose 7-phosphate + D-glyceraldehyde 3-phosphate = D-erythrose 4-phosphate + beta-D-fructose 6-phosphate [RHEA:17053]
  Location: Cytoplasm
  Function: Transaldolase involved in the non-oxidative phase in the pentose phosphate pathway. Catalyzes the reversible conversion of sedoheptulose-7-phosphate and D-glyceraldehyde 3-phosphate into erythrose-4-phosphate and beta-D-fructose 6-phosphate. Transaldolase is important for the balance of metabolites in the pentose-phosphate pathway.
  Evidence for the pathway: by sequence model

Pathway: pentose phosphate pathway (carbohydrate degradation) in Bacillus cereus (strain ATCC 10987 / NRS 248).
